Organism: Yersinia pseudotuberculosis serotype IB (strain PB1/+)

Sub-pathway: NH(3) and pyruvate from D-alanine
Step 1 of 1: D-amino acid dehydrogenase, gene dadA (YPTS_2136), UniProt B2K3Q3, EC 1.4.99.-
  a D-alpha-amino acid + A + H2O = a 2-oxocarboxylate + AH2 + NH4(+) [RHEA:18125]
  Cofactors: FAD

Pathway: D-alanine degradation (amino-acid degradation) in Yersinia pseudotuberculosis serotype IB (strain PB1/+).
